MCM3AP (minichromosome maintenance complex component 3 associated protein)
Signalling relations curated in SPIKE. Organism: Homo sapiens.

Interacts with: ENY2 (IP) [PMID 16169070]; CELSR3 (Y2H) [PMID 17145710]; CDC42 (Y2H) [PMID 20936779]; CRMP1 (IP) [PMID 16169070]; APC (Y2H) [PMID 20936779]; CLSTN1 (Y2H) [PMID 17145710]; NUDT5 (IP) [PMID 16169070]; SMAD3 (Y2H) [PMID 15231748]; SMAD9 (Y2H) [PMID 15231748]; RAC1 (Y2H) [PMID 20936779]; SLAMF7 (Y2H) [PMID 12421765]